(Gal)1 (GlcNAc)1 (LFuc)1
KEGG glycan G09419

Properties:
* Mass: 529.5
* Composition: (Gal)1 (GlcNAc)1 (LFuc)1

Cross-references:
* CCSD
* GlyTouCan: G73753UM
* JCGGDB: JCGG-STR029894
